SRSF6: innate immunity interactions
Curated in InnateDB. Organism: Homo sapiens.

EEB physically associates with SRSF6 (physical association). anti bait coimmunoprecipitation, epithelial cell, prostate gland, PMID 24457600